TCHH: pathway-derived functional interactions
Reactome functional interaction network. Organism: Homo sapiens.

TCHH is acted on by [catalysis] CASP14.
TCHH is functionally linked, without direction, to [same complex, shared input] CDSN, EVPL, IVL, LCE1A, LCE3D, LORICRIN, PPL, SPRR1A, SPRR1B, SPRR2A, SPRR2B, SPRR2D, SPRR2E, SPRR2F, SPRR2G, SPRR3, TGM1.